5,6-dihydroxyindole-2-carboxylic acid oxidase (TYRP1, UniProt P17643)

Organism: Homo sapiens
Cofactors: 2 Copper
EC: 1.14.18.-

Function
Oxidation of 5,6-dihydroxyindole-2-carboxylic acid (DHICA) into indole-5,6-quinone-2-carboxylic acid. May regulate or influence the type of melanin synthesized

Reactions catalysed
2 Hydrogen peroxide => Oxygen + 2 Water